Organism: Homo sapiens

Regulation collected from pathway and interaction resources:
CAV1 (Caveolin-1) inhibits [this gene product] [SIGNOR; PMID 26690923]
PRKCA (Protein kinase C alpha type) acts on [this gene product] [HPRD, PhosphoPoint; PMID 12843260]
FOXP3 (Forkhead box protein P3) regulates transcription of [this gene product] [HTRIdb; PMID 20554955]
RFX1 (MHC class II regulatory factor RFX1) induces transcription of [this gene product] [ExTRI, GEREDB, NTNU.Curated; PMID 16723357]
hsa-miR-96 targets the mRNA of [this gene product] [miRTarBase; PMID 24304186]
Binding partners, no direction known: ARL6IP5 [HPRD, SPIKE; PMID 11242046, 16189514]; EWSR1 [HPRD, SPIKE; PMID 16189514, 16713569]; RNF5 [HuRI, IntAct; PMID 25416956, 32296183]

Intercellular roles and location: cell surface, cell surface ligand, extracellular, intracellular, peripheral, plasma membrane, receptor, transmembrane, transporter

Target: SLC1A1
Identifier: P43005
Protein name: Excitatory amino acid transporter 3